# FXYD1 (FXYD domain containing ion transport regulator 1)

Organism: Homo sapiens
Source: PhosphoSitePlus regulatory sites

Modified sites with a known effect (2):
- S83 phosphorylation: EEGTFRSsIRRLSTR | function: activity, induced; molecular association, regulation; enzymatic activity, induced | protein binding: ATP1A1 (disrupted); PLM (induced) | note: enhances PLM oligomerization and modulates its interaction with Na/K-ATPase (NKA); reverse PLM bindiing inhibition of Na,K-ATPase activity ; induces Na+K+ATPase activity | PMID 21220422; 21653224; 26429909
- S88 phosphorylation: RSSIRRLsTRRR___ | function: activity, induced; molecular association, regulation; protein conformation; enzymatic activity, induced | protein binding: ATP1A1 (disrupted); PLM (induced) | note: induces NKA activity; reverse PLM bindiing inhibition of Na,K-ATPase activity | PMID 21220422; 21653224; 24105627; 26429909; 33635930

Protein type: Cell surface; Channel, misc.; Membrane protein, integral
UniProt: O00168
